Pathway figure: Non-SMAD, non-canonical TGFB pathways
Paper: Targeting SMAD-Dependent Signaling: Considerations in Epithelial and Mesenchymal Solid Tumors. Farhana Runa, et al. Pharmaceuticals (Basel). 2024 Mar;17(3). PMC10975212, F5
Text mining of the figure suggests these Homo sapiens genes: TRAF6, SMAD6, SMURF2, TRAF4, SMAD7, RHOA, MTOR, CDC42, RAC1, TF, PAK2

Caption: Non-SMAD, non-canonical TGF-β pathways. (A) ERK/MAP kinase pathway. TGF-β activates the ERK/MAP kinase pathway by direct phosphorylation of ShcA, which subsequently activates downstream signals. In conjugation with SMADs, Erk regulates target gene expression and EMT via the downstream TFs (transcription factors). (B) JNK and p38 MAP kinase pathway. The Tumor Necrosis Factor Receptor-Associated Factor 6 (TRAF6) and TGF-β complexes interact after activation of the receptors. TRAF6 is then induced by an autoubiquitylation and subsequently stimulates TAKI through polyubiquitylation. This event can lead to activation of the p38 MAP kinase pathway. (C) The MAP kinase pathway via TRAF4 (Tumor Necrosis Factor Receptor-Associated Factor 4). TRAF4 is auto-ubiquitylated upon ligand binding and is recruited to the TGF-β receptor complex. (D) JAK/STAT (the Janus Kinase/Signal Transducer and Activator of Transcription) pathway. Phosphorylation and activation of STAT is initiated by JAK, which interacts with TGF-β receptor type I. (E) PI3/AKT/mTOR pathway. TRAF6 polyubiquitylates the regulatory subunits of PI3K, p85α. Then, a complex is formed between the TGF-β receptor type I and p85α, resulting in activation of PI3K and AKT. Phosphorylation of AKT prevents SMAD3-mediated signaling. (F) TGF-β type I receptor intracellular domain signaling. The interaction of TRF6 and TGF-β receptor I results in polyubiquitination of TGF-β receptor I at Lys63 and subsequent degradation by TNF-alpha converting enzyme (TACE). TACE is not shown here. The newly formed intracellular domain (ICD) of TGFβ receptor I, named TGFβRI ICD, associates with the transcriptional factor to activate genes. (G) Rho-like GTPase pathway. Activation of Rho GTPase is promoted by both SMAD and non-SMAD-mediated signaling. After stimulation, Rho-like proteins Cdc2 and Rac1 are activated, which drive actin reorganization through signals from PAK2. This figure has been adapted from Tzavlaki and Moustakas, 2020 [43]
